Data on one enzyme class from the literature (BRENDA) (part 3 of 3)
Reaction: (S)-dihydroorotate + fumarate = Orotate + succinate

Subunits:
- in concentrated solutions, dimer, reversible dissociation into inactive monomers upon dilution, orotate protects; Lactococcus lactis [Ottosen 2002]
- structure comparisons of enzymes from Trypanosoma cruzi, Leishmania major, and Homo sapiens, overview; Homo sapiens [Cheleski 2010b]
- x * 65100, deduced from gene sequence, x * 66200, SDS-PAGE; Toxoplasma gondii [Sierra Pagan 2003]
- dimer; Trypanosoma cruzi [Cheleski 2010a]
- dimer (2 * 30500, SDS-PAGE); Trypanosoma brucei brucei [Pascal 1983]
- dimer (2 * 32700, SDS-PAGE); Crithidia fasciculata [Pascal 1983]
- dimer (2 * 34000, SDS-PAGE); Lactococcus lactis [Nielsen 1996]
- dimer (2 * 34000-36000, SDS-PAGE); Lactococcus lactis [Nielsen 1996]
- dimer (2 * 35000, SDS-PAGE); Saccharomyces cerevisiae [Jordan 2000]
- dimer (2 * 36000, recombinant enzyme, SDS-PAGE); Trypanosoma cruzi [Takashima 2002]
- heteromer (x * catalytic subunit, 31100, + x * electron acceptor subunit, 23600, SDS-PAGE); Saccharolobus solfataricus [Sorensen 2002]
- homodimer (2 * 31600); Leishmania major [Feliciano 2006]
- homodimer (2 * 33900, theoretical molecular mass); Saccharomyces cerevisiae [Zameitat 2007]
- homodimer (2 * 34000, SDS-PAGE, dynamic light scattering analysis); Trypanosoma cruzi [Takashima 2002]
- monomer (crystallization data); Escherichia coli [Norager 2002]

Molecular weight:
- 30500 Da (2 * 30500, SDS-PAGE); Trypanosoma brucei brucei [Pascal 1983]
- 31600 Da (2 * 31600); Leishmania major [Feliciano 2006]
- 32700 Da (2 * 32700, SDS-PAGE); Crithidia fasciculata [Pascal 1983]
- 33900 Da (2 * 33900, theoretical molecular mass); Saccharomyces cerevisiae [Zameitat 2007]
- 34000 Da; Trypanosoma cruzi [Cheleski 2010a]
- 34000 Da (2 * 34000, SDS-PAGE); Lactococcus lactis [Nielsen 1996]
- 34000 Da (2 * 34000, SDS-PAGE, dynamic light scattering analysis); Trypanosoma cruzi [Takashima 2002]
- 34100 Da (DHOD3, sequence analysis); Trypanosoma cruzi [Sariego 2006]
- 34200 Da (DHOD1 and DHOD2, sequence analysis); Trypanosoma cruzi [Sariego 2006]
- 35000 Da (2 * 35000, SDS-PAGE); Saccharomyces cerevisiae [Jordan 2000]
- 35000 Da (gel filtration); Trypanosoma cruzi [Takashima 2002]
- 35000 Da (mature enzyme, SDS-PAGE); Neobodo saliens [Annoura 2007]
- 36000 Da (2 * 36000, recombinant enzyme, SDS-PAGE); Trypanosoma cruzi [Takashima 2002]
- 37000 Da (recombinant DHOD1, DHOD2 and DHOD3 with an N-terminal His6-tag, affinity chromatography); Trypanosoma cruzi [Sariego 2006]
- 50000 Da (gel filtration); Plasmodium falciparum [Hurt 2006]
- 53000 Da (gel filtration, crude fraction); Lactobacillus delbrueckii subsp. bulgaricus [Taylor 1971]
- 57000 Da (gel filtration); Lactobacillus delbrueckii subsp. bulgaricus, Crithidia fasciculata [Taylor 1974, Pascal 1983, Taylor 1971]
- 57000 Da (purified fraction); Lactobacillus delbrueckii subsp. bulgaricus [Taylor 1971]
- 60000 Da; Crithidia fasciculata [Pascal 1984]
- 61000 Da (SDS-PAGE); Rattus norvegicus [Forman 1977]
- 62000 Da (gel filtration); Trypanosoma brucei brucei [Pascal 1983]
- 63200 Da (gel filtration); Leishmania major [Feliciano 2006]
- 63300 Da (gel filtration); Crithidia fasciculata [Pascal 1983]
- 65100 Da (x * 65100, deduced from gene sequence, x * 66200, SDS-PAGE); Toxoplasma gondii [Sierra Pagan 2003]
- 66000 Da (gel filtration); Lactococcus lactis [Nielsen 1996]
- 66200 Da (x * 65100, deduced from gene sequence, x * 66200, SDS-PAGE); Toxoplasma gondii [Sierra Pagan 2003]
- 67000 Da (SDS-PAGE); Saccharomyces cerevisiae [Zameitat 2007]
- 67000 Da (gel filtration); Lactococcus lactis [Ottosen 2002]
- 70000 Da (about, gel filtration); Trypanosoma cruzi [Takashima 2002]
- 70000 Da (premature enzyme fused to aspartate carbamoyltransferase, SDS-PAGE); Neobodo saliens [Annoura 2007]
- 72000 Da (sucrose-density-gradient centrifugation); Saccharomyces cerevisiae [Jordan 2000]

pH optimum:
- 7; Trypanosoma cruzi [Sariego 2006]
- 7 (DHOD1, DHOD2 and DHOD3); Trypanosoma cruzi [Sariego 2006]
- 7 (assay at); Lactococcus lactis [Nielsen 1996]
- 7.1; Rattus norvegicus [Forman 1977]
- 7.4; Crithidia fasciculata [Pascal 1984]
- 7.5 (assay at); Trypanosoma cruzi [Takashima 2002]
- 7.5-9; Lactococcus lactis [Nielsen 1996]
- 7.6-7.8; Lactobacillus delbrueckii subsp. bulgaricus [Taylor 1971]
- 7.7 (with ferricyanide as electron acceptor); Lactobacillus delbrueckii subsp. bulgaricus [Taylor 1971]
- 7.8; Trypanosoma brucei [Arakaki 2008]
- 7.8 (assay at); Crithidia fasciculata, Trypanosoma brucei brucei [Pascal 1983]
- 8 (assay at); Trypanosoma cruzi, Homo sapiens [Cheleski 2010a, Cheleski 2010b]
- 9 (standard assay at); Crithidia fasciculata, Trypanosoma brucei brucei [Pascal 1983]
- 9.4 (5 mM sodium diphosphate buffer); Trypanosoma brucei brucei [Pascal 1983]
- 9.5 (maximum, 100 mM sodium diphosphate); Crithidia fasciculata [Pascal 1983]

pH range:
- 6-10.5 (assay in this range); Lactococcus lactis [Nielsen 1996]
- 6-11 (best in sodium phosphate and sodium diphosphate buffer, not active below pH 6.0, 60% of activity maximum at pH 11.0); Crithidia fasciculata [Pascal 1983]
- 7-8.5; Saccharolobus solfataricus [Sorensen 2002]
- 7.5-9; Lactococcus lactis [Nielsen 1996]

Temperature optimum:
- 23-25 °C (assay at); Lactobacillus delbrueckii subsp. bulgaricus [Taylor 1971]
- 25 °C (assay at); Trypanosoma cruzi, Homo sapiens [Takashima 2002, Cheleski 2010a, Cheleski 2010b]
- 37 °C (assay at); Lactococcus lactis [Nielsen 1996]
- 37 °C (optimum for routine assay); Crithidia fasciculata, Trypanosoma brucei brucei [Pascal 1983]
- 70 °C; Saccharolobus solfataricus [Sorensen 2002]

pI:
- 5.5 (calculated from amino acid sequence); Toxoplasma gondii [Sierra Pagan 2003]
- 6 (isoelecric focusing); Saccharolobus solfataricus [Sorensen 2002]

Thermal stability:
- 4 °C (10% loss of activity per day); Crithidia fasciculata [Pascal 1983]
- 42 °C (pH 9.0, enzyme not indefinitely stable at this temperature); Crithidia fasciculata [Pascal 1983]
- 45 °C (20 min, loss of half of the activity); Lactococcus lactis [Nielsen 1996]

Stability:
- 20% loss of activity after 1 h exposure to room light; Lactobacillus delbrueckii subsp. bulgaricus [Taylor 1971]
- Triton X-100 stabilizes; Rattus norvegicus [Forman 1977]
- unstable to freezing and thawing; Rattus norvegicus [Forman 1977]

Storage:
- -20°C, 4 months; Pseudomonas sp. [Taylor 1966]
- -20°C, 50% glycerol; Saccharomyces cerevisiae [Jordan 2000]
- -20°C, 50% glycerol, several months, without loss of activity; Lactococcus lactis [Nielsen 1996]
- -20°C, 50% glycerol, stable for several months; Lactococcus lactis [Nielsen 1996]
- -20°C, progressive enzyme decay; Lactobacillus delbrueckii subsp. bulgaricus [Taylor 1971]
- -78°C, indefinitely stable; Crithidia fasciculata [Pascal 1983]
- 0°C, 1 week; Pseudomonas sp. [Taylor 1966]
- 4°C, 10% loss of activity per day, full activity restored by addition of 0.1 mM 2-mercaptoethanol or dithiothreitol; Crithidia fasciculata [Pascal 1983]
- 4°C, pH 7.8, 0.05 M sodium phosphate buffer, 0.1% Triton X-100; Rattus norvegicus [Forman 1977]
- 4°C, purified enzyme, stable up to two years; Lactobacillus delbrueckii subsp. bulgaricus [Taylor 1971]

Organic solvents:
- dimethyl sulfoxide (presence of dimethyl sulfoxide at 10%, v/v and Triton X-100 at 0.5%, v/v during the assay seems to facilitate the substrate binding process with a small decrease in KM value); Trypanosoma cruzi [Cheleski 2010a]

Crystal structure:
- apo-enzyme and in complex with orotate and with fumarate, to 2.0 A, 2.5 A and 1.9 A resolution, respectively. Both orotate and fumarate bind to the same active site and exploit similar interactions, consistent with a ping-pong mechanism. Rearrangements in the conformation of the catalytic loop have direct influence on the dimeric interface; Leishmania major [Cordeiro 2012]
- by sitting-drop vapor-diffusion technique, to 2.4 A resolution; Plasmodium falciparum [Hurt 2006]
- by the vapour-diffusion technique using lithium sulfate as the precipitating agent, to better than 2.0 A resolution, crystals belong to space group P61, presence of two molecules in the asymmetric unit; Leishmania major [Cordeiro 2006]
- crystallized by the vapour-diffusion technique using sitting and hanging drops (lithium sulfate as the precipitating agent). The crystals belong to space group P6(1), with unit-cell parameters a = 143.7, c = 69.8 A. X-ray diffraction data are collected to 2.0 A resolution using an in-house rotating-anode generator; Leishmania major [Cordeiro 2006]
- crystals of the TcDHODorotate complex are grown at 4°C by the sitting-drop vapour-diffusion technique using polyethylene glycol 3350 as a precipitant. The crystals diffract to better than 1.8 A ° resolution using synchrotron radiation (lambda = 0.900 A). X-ray diffraction data are collected at -173°C and processed to 1.9 A ° resolution with 98.2% completeness. The TcDHOD crystals belong to the orthorhombic space group P2(1)2(1)2(1), with unit-cell parameters a = 67.87, b = 71.89, c = 123.27 A; Trypanosoma cruzi [Inaoka 2005]
- DHODorotate complex by the sitting-drop vapour-diffusion technique using polyethylene glycol 3350 as a precipitant, to better than 1.8 A resolution, crystals belong to the orthorhombic space group P212121, with unit-cell parameters a = 67.87, b = 71.89, c = 123.27 A; Trypanosoma cruzi [Inaoka 2005]
- dihydroorotate dehydrogenase A, complexed with orotate; Lactococcus lactis [Rowland 1998]
- enzyme in complex with orotate, crystal structure analysis, overview; Homo sapiens [Cheleski 2010b]
- hanging drop vapor diffusion technique, 30% polyethylene glycol, 0.2 M sodium acetate, 0.1 M Tris-HCl, pH 8.5, monoclinic crystals, space group P21; Lactococcus lactis [Nielsen 1996]
- hanging drop vapour diffusion method, with 30% PEG 6000, 1 mM dithiothreitol, 0.2 M sodium acetate, and 0.1 M Tris-HCl at pH 8.5; Lactococcus lactis [Wolfe 2007]
- in complex with product orotate; Escherichia coli [Norager 2002]
- in ligand-free form and in complexes with inhibitor oxonate, physiological substrates and products of the first and second half-reactions. Ligands bind to the same active site of enzyme, consistent with one-site ping-pong Bi-Bi mechanism. The binding of ligands does not cause any significant structural changes, and both reduced and oxidized FMN cofactors are in planar conformation. Resiude C130 is well located for abstracting a proton from dihydroorotate C5 and transferring it to outside water molecules. The bound fumarate is in a twisted conformation, which induces partial charge separation. The thermodynamically favorable reduction of fumarate with reduced FMN seems to proceed in the way that its C2 accepts a proton from C130 and C3 a hydride or a hydride equivalent from reduced FMN N5; Trypanosoma cruzi [Inaoka 2008]
- to 2.4 A resolution, space group C2221. Class 1A family enzyme, the monomer folds as a alpha/beta barrel consisting of a core of central eight parallel beta-strands surrounded by a ring of eight alpha-helices. The asymmetric unit of the crystal structure contains four monomers that are arranged as two distinct homodimers that are nearly perpendicular to each other, i.e. the tetramer has the shape of the letter L; Streptococcus mutans [Liu 2011]
- wild-type enzyme and mutants N67A, K213E, P56A, R57A, K136E; Lactococcus lactis [Norager 2003]

Cloning:
- expressed as His6-tag fusion protein; Leishmania major [Cordeiro 2006]
- expressed in Escherichia coli; Lactococcus lactis [Wolfe 2007]
- expressed in Escherichia coli strain BL21-RP; Saccharomyces cerevisiae [Zameitat 2007]
- expressed in Escherichia coli strain SØ6645; Lactococcus lactis [Shi 2006]
- expressed in SO6645 cells; Lactococcus lactis [Fagan 2007]
- expression in Escherichia coli; Trypanosoma cruzi, Streptococcus mutans, Leishmania major [Sariego 2006, Liu 2011, Cordeiro 2012]
- expression in Escherichia coli strain BL21(DE3) as His-tagged enzyme; Trypanosoma cruzi [Takashima 2002]
- expression in Plasmodium falciparum; Saccharomyces cerevisiae [Ke 2011]
- expression of His-tagged enzyme; Trypanosoma cruzi [Cheleski 2010a]
- genes subcloned int the EcoRI site of pUC18, PCR products cloned in vector pET100/D-TOPO, recombinant DHOD1 and DHOD2 expressed in Escherichia coli BL21-CodonPlus (DE3)-RP; Trypanosoma cruzi [Sariego 2006]
- into vector pET-28a and overexpressed in Escherichia coli strain BL21(DE3) as a histidine-tag fusion protein; Leishmania major [Feliciano 2006]
- into vector pRSET and expressed in either freshly transformed or glycerol stocked Escherichia coli BL21-CodonPlus (DE3)-RIL; Plasmodium falciparum [Hurt 2006]
- ligated into the pZErO-2 vector and transformation of the Escherichia coli strain TOP 10, inserted into the pET3a expression vector and transformation of Escherichia coli BL21; Trypanosoma cruzi [Inaoka 2005]
- transformation in Escherichia coli for detection of pyrimidine prototrophic colonies with a resistance of ampicillin; Lactococcus lactis [Nielsen 1996]

Purification:
- acid treatment, DE-52-, Matrex Orange A-, Matrex Blue A column chromatography; Crithidia fasciculata [Pascal 1983]
- ammonium sulfate precipitation and Q-Sepharose column chromatography; Lactococcus lactis [Fagan 2007]
- by ion-exchange chromatography; Lactococcus lactis [Shi 2006]
- centrifugation after cell disruption, separation from the NADP-linked dihydroorotic dehydrogenase; Pseudomonas sp. [Taylor 1966]
- ion-exchange, gel filtration, ammonium sulfate precipitation; Lactobacillus delbrueckii subsp. bulgaricus [Taylor 1971]
- native enzyme from the cytosolic fraction by gel filtration and immunoaffinity chromatography, recombinant His-tagged enzyme by nickel affinity chromatography to homogeneity and subsequent clevage of the tag by thrombin; Trypanosoma cruzi [Takashima 2002]
- Ni2+-NTA agarose chromatography, Q-Sepharose column chromatography, and Superdex 200 gel filtration; Saccharomyces cerevisiae [Zameitat 2007]
- Orange-A column, reverse-affinity step, Mono Q column; Saccharomyces cerevisiae [Jordan 2000]
- partial; Saccharolobus solfataricus [Sorensen 2002]
- preparative gel electrophoresis; Lactobacillus delbrueckii subsp. bulgaricus [Taylor 1974, Taylor 1971]
- recombinant; Trypanosoma cruzi [Inaoka 2005]
- recombinant DHOD1, DHOD2 and DHOD3 with an N-terminal His6-tag, by affinity chromatography; Trypanosoma cruzi [Sariego 2006]
- recombinant His-tagged enzyme by nickel affinity chromatography; Trypanosoma cruzi [Cheleski 2010a]
- soniciation and gel filtration; Plasmodium falciparum [Hurt 2006]
- streptomycin precipitation, ion-exchange, hydroxylapatite; Lactococcus lactis [Nielsen 1996]
- streptomycin sulfate and ammonium sulfate precipitation, DEAE-Sephacel-, affinity chromatography; Trypanosoma brucei brucei [Pascal 1983]
- the enzyme is fused with aspartate carbamoyltransferase as precursor to mature DHOD; Neobodo saliens [Annoura 2007]
- to homogeneity by a single affinity chromatography step; Leishmania major [Feliciano 2006]
- to homogeneity by a single nickel affinity chromatography step; Leishmania major [Cordeiro 2006]
- to homogeneity by ion-exchange, hydrophobic interaction and gel filtration; Trypanosoma cruzi [Inaoka 2005]

Application:
- Bodo saliens has an ACT/DHOD gene fusion encoding aspartate carbamoyltransferase, the second enzyme of the de novo pyrimidine pathway, and DHOD; Neobodo saliens [Annoura 2005]
- an ancient common ancestor of Euglenozoa had a mitochondrial DHOD whose descendant exists in Euglena gracilis; Euglena gracilis [Annoura 2005]
- significant heterogeneity in the catalytic behaviors of individual dimer molecules, very similar reaction rates in both the reductive and oxidative half-reactions for different DHODA dimers, single-molecule data provide strong evidence for half-sites reactivity, in which only one subunit reacts at a time; Lactococcus lactis [Shi 2006]
- species-specific preferential inhibitor binding, different binding mode for the same inhibitor in the two catalytically identical enzymes human DHODH and Plasmodium DHODH; Plasmodium falciparum [Hurt 2006]
- the cytosolic DHOD gene acquired may have contributed to adaptation to anaerobiosis in the kinetoplastid lineage and further contributes to the subsequent establishment of parasitism in a trypanosomatid ancestor; Trypanosoma cruzi [Annoura 2005]
- the gene LMjF16.0530 possesses a dihydroorotate oxidase activity using fumarate as oxidizing agent; Leishmania major [Feliciano 2006]
- analysis (protocol to measure enzyme kinetic parameters based on isothermal titration calorimetry. Presence of dimethyl sulfoxide at 10%, v/v and Triton X-100 at 0.5%, v/v seems to facilitate the substrate binding process with a small decrease in KM value); Trypanosoma cruzi [Cheleski 2010a]
- medicine (despite their genetic variations, kinetic properties of the three DHODs are conserved, these findings facilitate further exploitation of Trypanosoma cruzi DHOD inhibitors, as chemotherapeutic agents against Chagas' disease); Trypanosoma cruzi [Sariego 2006]
- medicine (enzyme is inhibited by 59% and 58% by methanol extracts of the brown algae Fucus evanescens and Pelvetia babingtonii, resp., the extracts decrease significantly the infection rate of HeLa host cells and the average parasite number per infected cell); Trypanosoma cruzi [Nara 2005]
- medicine (in patients with rheumatoid arthritis treated with leflunomide, the frequency of remission is increased in patients carrying the C allele of single nucleotide polymorphism 19C>A compared with patients carrying the A allele); Homo sapiens [Pawlik 2009]
- medicine (integration of a single copy of the yeast fumarate-dependent dihydroorotate dehydrogenase gene yDHODH into the genomes of strains D10attB, 3D7attB, Dd2attB, and HB3attB of Plasmodium falciparum. The yeast gene is equally expressed in all of the transgenic lines. All four yeast dihydroorotate dehydrogenase transgenic lines show strong resistance to atovaquone in standard short-term growth inhibition assays. During longer term growth with atovaquone, D10attB-yDHODH and 3D7attB-yDHODH parasites remain fully resistant, but Dd2attB-yDHODH and HB3attB-yDHODH parasites lose their tolerance to the drug after 3 to 4 days of exposure. No differences are found in growth responses among all of these strains to the Plasmodium-specific DHODH inhibitor DSM1 in either short- or long-term exposures. The ubiquinone analog decylubiquinone substantially reverses the atovaquone inhibition of Dd2attB-yDHODH and HB3attByDHODH transgenic parasites during extended growth); Saccharomyces cerevisiae [Ke 2011]
- medicine (use of yeast enzyme as a positive selectable marker for transfections of Plasmodium falciparum, including its use in gene disruption strategies. A transfection vector designed for gene disruption, containing the yeast DHODH gene as the positive selection marker in combination with a previously described fused yeast cytosine deaminase-uracil phosphoribosyl transferase gene as a negative selection marker, yields positively selected parasites containing the plasmid after transfection of the Plasmodium falciparum D10 strain followed by selection with atovaquone. Yeast DHODH transgenic parasites can be selected in strains D10 and Dd2 by Plasmodium DHODH-specific triazolopyrimidine-based inhibitors); Saccharomyces cerevisiae [Ganesan 2011]

Enzyme: EC 1.3.98.1: dihydroorotate dehydrogenase (fumarate).
Names used:
- a family 2 DHOD; Trypanosoma cruzi [Cheleski 2010a]
- class 2 DHODH family enzyme; Homo sapiens [Cheleski 2010b]
- ACT/DHOD; Neobodo saliens [Annoura 2005]
- ACT/DHOD (gene fusion encoding aspartate carbamoyltransferase and dihyroorotate dehydrogenase); Neobodo saliens [Annoura 2005]
- class 1A DHOD; Lactococcus lactis [Fagan 2007, Wolfe 2007]
- class 1A DHODH; Trypanosoma brucei [Arakaki 2008]
- class 1A dihydroorotate dehydrogenase; Lactococcus lactis [Fagan 2007, Wolfe 2007]
- DHOD; Escherichia coli, Lactococcus lactis, Saccharomyces cerevisiae, Trypanosoma cruzi, Euglena gracilis, Neobodo saliens, Parabodo caudatus [Bjornberg 2001, Rowland 1998, Jordan 2000, Takashima 2002, Annoura 2005, Annoura 2007]
- DHOD1; Trypanosoma cruzi [Sariego 2006]
- DHOD2; Trypanosoma cruzi [Inaoka 2005, Sariego 2006]
- DHOD3; Trypanosoma cruzi [Sariego 2006]
- DHODA; Lactococcus lactis, Trypanosoma cruzi [Shi 2006, Silva 2013]
- DHODH; Plasmodium falciparum, Leishmania major, Trypanosoma cruzi, Lactococcus lactis, Saccharomyces cerevisiae, Homo sapiens [Hurt 2006, Cordeiro 2006, Feliciano 2006, Pinheiro 2008, Fagan 2007, Zameitat 2007, Cheleski 2010a, Cheleski 2010b, Reis 2016]
- DHODH-1A; Saccharomyces cerevisiae [Zameitat 2007]
- dihydroorotate dehydrogenase; Trypanosoma cruzi [Takashima 2002]
- dihydroorotate dehydrogenase class 1A; Trypanosoma cruzi [Silva 2013]
- LmDHODH; Leishmania major [Cordeiro 2006]
- TcDHOD; Trypanosoma cruzi [Inaoka 2005]

References:
[Taylor 1966] Taylor, W.H.; Taylor, M.L.; Eames, D.F. Two functionally different dihydroorotic dehydrogenases in bacteria (1966), J. Bacteriol., 91, 2251-2256.
[Taylor 1974] Taylor, W.H.; Taylor, C.D.; Taylor, M.L. Biosynthetic dihydroorotate dehydrogenase from Lactobacillus bulgaricus: partial characterization of the enzyme (1974), J. Bacteriol., 119, 98-105.
[Pascal 1983] Pascal, R.A.; Le Trang, N.; Cerami, A.; Walsh, C. Purification and properties of dihydroorotate oxidase from Crithidia fasciculata and Trypanosoma brucei (1983), Biochemistry, 22, 171-178.
[Taylor 1971] Taylor, M.L.; Taylor, D.F.; Eames, W.H. Biosynthetic dihydroorotate dehydrogenase from Lactobacillus bulgaricus (1971), J. Bacteriol., 105, 1015-1027.
[Pascal 1984] Pascal, R.A.; Walsh, C.T. Mechanistic studies with deuterated dihydroorotates on the dihydroorotate oxidase from Crithidia fasciculata (1984), Biochemistry, 23, 2745-2752.
[Bjornberg 2001] Bjornberg, O.; Jordan, D.B.; Palfey, B.A.; Jensen, K.F. Dihydrooxonate is a substrate of dihydroorotate dehydrogenase (DHOD) providing evidence for involvement of cysteine and serine residues in base catalysis (2001), Arch. Biochem. Biophys., 391, 286-294.
[Rowland 1998] Rowland, P.; Bjornberg, O.; Nielsen, F.S.; Jensen, K.F.; Larsen, S. The crystal structure of Lactococcus lactis dihydroorotate dehydrogenase A complexed with the enzyme reaction product throws light on its enzymic function (1998), Protein Sci., 7, 1269-1279.
[Nielsen 1996] Nielsen, F.S.; Rowland, P.; Larsen, S.; Jensen, K.F. Purification and characterization of dihydroorotate dehydrogenase A from Lactococcus lactis, crystallization and preliminary X-ray diffraction studies of the enzyme (1996), Protein Sci., 5, 852-856.
[Jordan 2000] Jordan, D.B.; Bisaha, J.J.; Picollelli, M.A. Catalytic properties of dihydroorotate dehydrogenase from Saccharomyces cerevisiae: studies on pH, alternate substrates, and inhibitors (2000), Arch. Biochem. Biophys., 378, 84-92.
[Forman 1977] Forman, H.J.; Kennedy, J. Purification of the primary dihydroorotate dehydrogenase (oxidase) from rat liver mitochondria (1977), Prep. Biochem., 7, 345-355.
[Sierra Pagan 2003] Sierra Pagan, M.L.; Zimmermann, B.H. Cloning and expression of the dihydroorotate dehydrogenase from Toxoplasma gondii (2003), Biochim. Biophys. Acta, 1637, 178-181.
[Sorensen 2002] Sorensen, G.; Dandanell, G. A new type of dihydroorotate dehydrogenase, type 1S, from the thermoacidophilic archaeon Sulfolobus solfataricus (2002), Extremophiles, 6, 245-251.
[Norager 2003] Norager, S.; Arent, S.; Bjornberg, O.; Ottosen, M.; Lo Leggio, L.; Jensen, K.F.; Larsen, S. Lactococcus lactis dihydroorotate dehydrogenase A mutants reveal important facets of the enzymatic function (2003), J. Biol. Chem., 278, 28812-28822.
[Takashima 2002] Takashima, E.; Inaoka, D.K.; Osanai, A.; Nara, T.; Odaka, M.; Aoki, T.; Inaka, K.; Harada, S.; Kita, K. Characterization of the dihydroorotate dehydrogenase as a soluble fumarate reductase in Trypanosoma cruzi (2002), Mol. Biochem. Parasitol., 122, 189-200.
[Nara 2005] Nara, T.; Kamei, Y.; Tsubouchi, A.; Annoura, T.; Hirota, K.; Iizumi, K.; Dohmoto, Y.; Ono, T.; Aoki, T. Inhibitory action of marine algae extracts on the Trypanosoma cruzi dihydroorotate dehydrogenase activity and on the protozoan growth in mammalian cells (2005), Parasitol. Int., 54, 59-64.
[Ottosen 2002] Ottosen, M.B.; Bjornberg, O.; Norager, S.; Larsen, S.; Palfey, B.A.; Jensen, K.F. The dimeric dihydroorotate dehydrogenase A from Lactococcus lactis dissociates reversibly into inactive monomers (2002), Protein Sci., 11, 2575-2583.
[Norager 2002] Norager, S.; Jensen, K.F.; Bjornberg, O.; Larsen, S. E. coli dihydroorotate dehydrogenase reveals structural and functional distinctions between different classes of dihydroorotate dehydrogenases (2002), Structure, 10, 1211-1223.
[Hurt 2006] Hurt, D.E.; Widom, J.; Clardy, J. Structure of Plasmodium falciparum dihydroorotate dehydrogenase with a bound inhibitor (2006), Acta Crystallogr. Sect. D, 62, 312-323.
[Inaoka 2005] Inaoka, D.K.; Takashima, E.; Osanai, A.; Shimizu, H.; Nara, T.; Aoki, T.; Harada, S.; Kita, K. Expression, purification and crystallization of Trypanosoma cruzi dihydroorotate dehydrogenase complexed with orotate (2005), Acta Crystallogr. Sect. F, 61, 875-878.
[Cordeiro 2006] Cordeiro, A.T.; Feliciano, P.R.; Nonato, M.C. Crystallization and preliminary X-ray diffraction analysis of Leishmania major dihydroorotate dehydrogenase (2006), Acta Crystallogr. Sect. F, 62, 1049-1051.
[Annoura 2005] Annoura, T.; Nara, T.; Makiuchi, T.; Hashimoto, T.; Aoki, T. The origin of dihydroorotate dehydrogenase genes of kinetoplastids, with special reference to their biological significance and adaptation to anaerobic, parasitic conditions (2005), J. Mol. Evol., 60, 113-127.
[Sariego 2006] Sariego, I.; Annoura, T.; Nara, T.; Hashimoto, M.; Tsubouchi, A.; Iizumi, K.; Makiuchi, T.; Murata, E.; Kita, K.; Aoki, T. Genetic diversity and kinetic properties of Trypanosoma cruzi dihydroorotate dehydrogenase isoforms (2006), Parasitol. Int., 55, 11-16.
[Shi 2006] Shi, J.; Dertouzos, J.; Gafni, A.; Steel, D.; Palfey, B.A. Single-molecule kinetics reveals signatures of half-sites reactivity in dihydroorotate dehydrogenase A catalysis (2006), Proc. Natl. Acad. Sci. USA, 103, 5775-5780.
[Feliciano 2006] Feliciano, P.R.; Cordeiro, A.T.; Costa-Filho, A.J.; Nonato, M.C. Cloning, expression, purification, and characterization of Leishmania major dihydroorotate dehydrogenase (2006), Protein Expr. Purif., 48, 98-103.
[Annoura 2007] Annoura, T.; Sariego, I.; Nara, T.; Makiuchi, T.; Fujimura, T.; Taka, H.; Mineki, R.; Murayama, K.; Aoki, T. Dihydroorotate dehydrogenase arises from novel fused gene product with aspartate carbamoyltransferase in Bodo saliens (2007), Biochem. Biophys. Res. Commun., 358, 253-258.
[Pinheiro 2008] Pinheiro, M.P.; Iulek, J.; Cristina Nonato, M. Crystal structure of Trypanosoma cruzi dihydroorotate dehydrogenase from Y strain (2008), Biochem. Biophys. Res. Commun., 369, 812-817.
[Fagan 2007] Fagan, R.L.; Jensen, K.F.; Bjoernberg, O.; Palfey, B.A. Mechanism of flavin reduction in the class 1A dihydroorotate dehydrogenase from Lactococcus lactis (2007), Biochemistry, 46, 4028-4036.
[Wolfe 2007] Wolfe, A.E.; Thymark, M.; Gattis, S.G.; Fagan, R.L.; Hu, Y.C.; Johansson, E.; Arent, S.; Larsen, S.; Palfey, B.A. Interaction of benzoate pyrimidine analogues with class 1A dihydroorotate dehydrogenase from Lactococcus lactis (2007), Biochemistry, 46, 5741-5753.
[Zameitat 2007] Zameitat, E.; Pierik, A.J.; Zocher, K.; Loeffler, M. Dihydroorotate dehydrogenase from Saccharomyces cerevisiae: spectroscopic investigations with the recombinant enzyme throw light on catalytic properties and metabolism of fumarate analogues (2007), FEMS Yeast Res., 7, 897-904.
[Arakaki 2008] Arakaki, T.L.; Buckner, F.S.; Gillespie, J.R.; Malmquist, N.A.; Phillips, M.A.; Kalyuzhniy, O.; Luft, J.R.; Detitta, G.T.; Verlinde, C.L.; Van Voorhis, W.C.; Hol, W.G.; Merritt, E.A. Characterization of Trypanosoma brucei dihydroorotate dehydrogenase as a possible drug target; structural, kinetic and RNAi studies (2008), Mol. Microbiol., 68, 37-50.
[Inaoka 2008] Inaoka, D.; Sakamoto, K.; Shimizu, H.; Shiba, T.; Kurisu, G.; Nara, T.; Aoki, T.; Kita, K.; Harada, S. Structures of Trypanosoma cruzi dihydroorotate dehydrogenase complexed with substrates and products: Atomic resolution insights into mechanisms of dihydroorotate oxidation and fumarate reduction (2008), Biochemistry, 47, 10881-10891.
[Pawlik 2009] Pawlik, A.; Herczynska, M.; Kurzawski, M.; Safranow, K.; Dziedziejko, V.; Drozdzik, M. The effect of exon (19C>A) dihydroorotate dehydrogenase gene polymorphism on rheumatoid arthritis treatment with leflunomide (2009), Pharmacogenomics, 10, 303-309.
[Cheleski 2010a] Cheleski, J.; Wiggers, H.J.; Citadini, A.P.; da Costa Filho, A.J.; Nonato, M.C.; Montanari, C.A. Kinetic mechanism and catalysis of Trypanosoma cruzi dihydroorotate dehydrogenase enzyme evaluated by isothermal titration calorimetry (2010), Anal. Biochem., 399, 13-22.
[Cheleski 2010b] Cheleski, J.; Rocha, J.R.; Pinheiro, M.P.; Wiggers, H.J.; da Silva, A.B.; Nonato, M.C.; Montanari, C.A. Novel insights for dihydroorotate dehydrogenase class 1A inhibitors discovery (2010), Eur. J. Med. Chem., 45, 5899-5909.
[Liu 2011] Liu, Y.; Gao, Z.Q.; Liu, C.P.; Xu, J.H.; Li, L.F.; Ji, C.N.; Su, X.D.; Dong, Y.H. Structure of the putative dihydroorotate dehydrogenase from Streptococcus mutans (2011), Acta Crystallogr. Sect. F, 67, 182-187.
[Cordeiro 2012] Cordeiro, A.T.; Feliciano, P.R.; Pinheiro, M.P.; Nonato, M.C. Crystal structure of dihydroorotate dehydrogenase from Leishmania major (2012), Biochimie, 94, 1739-1748.
[Ke 2011] Ke, H.; Morrisey, J.M.; Ganesan, S.M.; Painter, H.J.; Mather, M.W.; Vaidya, A.B. Variation among Plasmodium falciparum strains in their reliance on mitochondrial electron transport chain function (2011), Eukaryot. Cell, 10, 1053-1061.
[Ganesan 2011] Ganesan, S.M.; Morrisey, J.M.; Ke, H.; Painter, H.J.; Laroiya, K.; Phillips, M.A.; Rathod, P.K.; Mather, M.W.; Vaidya, A.B. Yeast dihydroorotate dehydrogenase as a new selectable marker for Plasmodium falciparum transfection (2011), Mol. Biochem. Parasitol., 177, 29-34.
[Reis 2016] Reis, R.A.; Ferreira, P.; Medina, M.; Nonato, M.C. The mechanistic study of Leishmania major dihydro-orotate dehydrogenase based on steady- and pre-steady-state kinetic analysis (2016), Biochem. J., 473, 651-660.
[Silva 2013] Silva, N.d.e..F.; Lameira, J.; Alves, C.N.; Marti, S. Computational study of the mechanism of half-reactions in class 1A dihydroorotate dehydrogenase from Trypanosoma cruzi (2013), Phys. Chem. Chem. Phys., 15, 18863-18871.